Ligand: SLITRK3
Organism: Homo sapiens
Protein name: SLIT and NTRK-like protein 3

Receptors in cell-cell communication lists:
1. PTPRD (Receptor-type tyrosine-protein phosphatase delta): listed by CellChatDB v2, CellPhoneDB v5, ConnectomeDB2025, LIANA consensus, NicheNet v2, OmniPath ligrecextra, connectomeDB2020; SLITRK signalling; secreted signaling; Signaling by SLIT and NTRK-like protein; ligand-receptor; plasma membrane ligand; inferred from the human pair; PMID 30648269, 30822649, 29100073, 34966732, 22286174, 23345436
2. PTPRS (Receptor-type tyrosine-protein phosphatase S): listed by ConnectomeDB2025, LIANA consensus, NicheNet v2, connectomeDB2020; plasma membrane ligand; inferred from the human pair; PMID 23345436